Myristic Acid
Mus musculus, Comparative Toxicogenomics Database, MeSH D019814

Effects on cell and tissue processes:
- [bisphenol AF affects fatty acid biosynthetic process] which results in decreased abundance of Myristic Acid, in Liver (PMID 30145421)
- [bisphenol F affects fatty acid biosynthetic process] which results in decreased abundance of Myristic Acid, in Liver (PMID 30145421)
- [linalool results in increased fatty acid homeostasis] which results in decreased abundance of Myristic Acid, in Plasma (PMID 24752549)
- [Palm Oil affects fatty acid metabolic process] which results in increased abundance of Myristic Acid, in Liver (PMID 39197524)
- [[Palm Oil analog co-treated with 3,4,5,3',4'-pentachlorobiphenyl] affects fatty acid metabolic process] which results in decreased abundance of Myristic Acid, in Liver (PMID 39197524)
- [2-chloroethyl ethyl sulfide affects metabolic process] which results in increased abundance of Myristic Acid, in Plasma (PMID 34534560)
